Organism: Homo sapiens
Source: UniProt tissue, tissue

Members (3):
- GPR3, NDRG2, NRGN

Category: Alzheimer disease